MNXR195875: UDP-N-acetylmuramoyl-L-alanyl-gamma-D-glutamyl-meso-2,6-diaminopimeloyl-D-alanyl-D-alanine:undecaprenyl-phosphate phospho-N-acetylmuramoyl-pentapeptide-transferase

Reaction: UMP (MNXM1104823) + Undecaprenyl-diphospho-N-acetylmuramoyl-L-alanyl-D-glutamyl-meso-2,6-diaminopimeloyl-D-alanyl-D-alanine (MNXM1371426) = di-trans,poly-cis-Undecaprenyl phosphate (MNXM1372531) + 2 H(+) (MNXM1) + UDP-N-acetyl-alpha-D-muramoyl-L-alanyl-gamma-D-glutamyl-meso-2,6-diaminopimeloyl-D-alanyl-D-alanine (MNXM732166)
Mass and charge balanced.
Compounds:
- UMP (MNXM1104823; chebi:57865), C9H11N2O9P, charge -2, SMILES O=C1C=CN([C@@H]2O[C@H](COP(=O)([O-])[O-])[C@@H](O)[C@H]2O)C(=O)N1
- Undecaprenyl-diphospho-N-acetylmuramoyl-L-alanyl-D-glutamyl-meso-2,6-diaminopimeloyl-D-alanyl-D-alanine (MNXM1371426; keggC:C05897), C87H143N7O23P2, charge 0, SMILES CC(=O)N[C@H]1[C@@H](OP(=O)(O)OP(=O)(O)OC/C=C(/C)CC/C=C(/C)CC/C=C(/C)CC/C=C(/C)CC/C=C(/C)CC/C=C(/C)CC/C=C(/C)CC/C=C(/C)CC/C=C(\C)CC/C=C(\C)CCC=C(C)C)O[C@H](CO)[C@@H](O)[C@@H]1O[C@H](C)C(=O)N[C@@H](C)C(=O)N[C@H](CCC(=O)N[C@@H](CCC[C@@H](N)C(=O)O)C(=O)N[C@H](C)C(=O)N[C@H](C)C(=O)O)C(=O)O
- di-trans,poly-cis-Undecaprenyl phosphate (MNXM1372531; keggC:C17556), C55H91O4P, charge 0, SMILES CC(C)=CCC/C(C)=C/CC/C(C)=C/CC/C(C)=C\CC/C(C)=C\CC/C(C)=C\CC/C(C)=C\CC/C(C)=C\CC/C(C)=C\CC/C(C)=C\CC/C(C)=C\COP(=O)(O)O
- H(+) (MNXM1; mnx:PROTON), H, charge 1, SMILES [H+]
- UDP-N-acetyl-alpha-D-muramoyl-L-alanyl-gamma-D-glutamyl-meso-2,6-diaminopimeloyl-D-alanyl-D-alanine (MNXM732166; chebi:61386), C41H61N9O28P2, charge -4, SMILES CC(=O)N[C@H]1[C@@H](OP(=O)([O-])OP(=O)([O-])OC[C@H]2O[C@@H](N3C=CC(=O)NC3=O)[C@H](O)[C@@H]2O)O[C@H](CO)[C@@H](O)[C@@H]1O[C@H](C)C(=O)N[C@@H](C)C(=O)N[C@H](CCC(=O)N[C@@H](CCC[C@@H]([NH3+])C(=O)[O-])C(=O)N[C@H](C)C(=O)N[C@H](C)C(=O)[O-])C(=O)[O-]
EC numbers: 2.7.8.13 (phospho-N-acetylmuramoyl-pentapeptide-transferase)

The same reaction in each source database:
- KEGG R05630 (UDP-N-acetylmuramoyl-L-alanyl-gamma-D-glutamyl-meso-2,6-diaminopimeloyl-D-alanyl-D-alanine:undecaprenyl-phosphate phospho-N-acetylmuramoyl-pentapeptide-transferase): UDP-N-acetylmuramoyl-L-alanyl-D-glutamyl-6-carboxy-L-lysyl-D-alanyl-D-alanine + di-trans,poly-cis-Undecaprenyl phosphate <=> UMP + Undecaprenyl-diphospho-N-acetylmuramoyl-L-alanyl-D-glutamyl-meso-2,6-diaminopimeloyl-D-alanyl-D-alanine
